Olfr1440 (MGI:MGI:3031274)
Organism: Mus musculus
Type: Gene Ontology causal activity model

Annotated activities:
- Or5an6 acts causally upstream of or within G protein-coupled receptor signaling pathway [sequence alignment: PMID 14611657]
- Or5an6 acts causally upstream of or within sensory perception of smell [sequence alignment: PMID 14611657]
- Or5an6 has olfactory receptor activity [sequence alignment: PMID 14611657]
Other statements:
- Or5an6 (located in membrane) [sequence alignment: PMID 14611657]